Distinct mechanisms of small-molecule inhibitors and monoclonal antibodies for targeting receptor tyrosine kinases in cancer cells
Neuro-ophthalmic side effects of molecularly targeted cancer drugs. M T Bhatti, et al. Eye (Lond). 2018 Feb;32(2):287-301. PMC5811730, Figure 4

Distinct mechanisms of small-molecule inhibitors and monoclonal antibodies for targeting receptor tyrosine kinases in cancer cells. (a). Epidermal growth factor receptor (EGFR) and receptor tyrosine kinase (RTK)-dependent growth signaling in cancer cells. The extracellular region of EGFR consists of four domains, the ligand-binding domains (L1 and L2) and the cysteine-rich domains (CR1 and CR2), and the C-terminal domain of EGFR contains six tyrosine residues (Y; only two are depicted here for simplicity). Following the activation of EGFR by ligand binding or ligand-independent dimerization, the Ras–Raf–MEK–MAPK pathway is activated through the growth factor receptor bound protein 2 (GRB2)–SOS complex. EGFR-mediated signaling also activates the phosphatidylinositol 3-kinase (PI3K)– AKT pathway, which contributes to anti-apoptotic effects of EGFR activation. In addition, signal transducer and activator of transcription (Stat) proteins (STAT1, STAT3, and STAT5) are also activated. The coordinated effects of these EGFR downstream signaling pathways lead to the induction of cellular responses including proliferation, differentiation, cell motility, adhesion, and angiogenesis. The deregulation of EGFR-mediated signaling in some cancer cells leads to aberrant proliferation, invasion, metastasis, and neovascularization. (b) Small-molecule tyrosine kinase inhibitors (TKIs) such as gefitinib function as ATP analogues and inhibit EGFR signaling by competing with ATP binding within the catalytic kinase domain of RTKs. As a result, the activation of various downstream signaling pathways is blocked. Each TKI has a different selectivity for RTKs, and some are dual- or multi-selective, which might provide a therapeutic advantage. (c) By contrast, therapeutic monoclonal antibodies (mAbs) bind to the ectodomain of the RTK with high specificity (for example, cetuximab binds to the L2 domain of EGFR, and thereby inhibits its downstream signaling by triggering receptor internalization and hindering ligand–receptor interaction. Unlike small-molecule inhibitors, mAbs also activate Fcγ- receptor-dependent phagocytosis or cytolysis by immune-effector cells such as neutrophils, macrophages and natural killer cells by inducing complement-dependent cytotoxicity (CDC) or antibody-dependent cellular cytotoxicity (ADCC). MAPK, mitogen-activated protein kinase; MEK, mitogen-activated protein kinase kinase. (Reproduced with permission: Imai K, Takaoka A. Comparing antibody and small-molecule therapies for cancer. Nat Rev Cancer. 2006 Sep; 6(9): 714–727). A full color version of this figure is available at Eye online.

Text mining of the figure suggests these Homo sapiens genes: EGFR, EGF, CR1, CR2, GRB2
